D,D-heptose 1,7-bisphosphate phosphatase (gmhB, UniProt P63228)

Organism: Escherichia coli K-12
EC: 3.1.3.82

Reactions catalysed
D-glycero-β-D-manno-heptose 1,7-bisphosphate + Water => D-glycero-β-D-manno-heptose 1-phosphate + Phosphate

Function
Involved in phosphatase activity. Converts the D-glycero-beta-D-manno-heptose 1,7- bisphosphate intermediate into D-glycero-beta-D-manno-heptose 1- phosphate by removing the phosphate group at the C-7 position.